MNXR149482: GA12-aldehyde monooxygenase

Reaction: gibberellin A12 (MNXM496901) + an oxidized flavin (MNXM729100) + H2O (WATER) = gibberellin A12 aldehyde (MNXM525869) + a reduced flavin (MNXM728238) + O2 (MNXM735438)
Not balanced or not checked.
Compounds:
- gibberellin A12 (MNXM496901; chebi:58627), C20H26O4, charge -2, SMILES C=C1C[C@]23C[C@H]1CC[C@H]2[C@]1(C)CCC[C@@](C)(C(=O)[O-])[C@H]1[C@@H]3C(=O)[O-]
- an oxidized flavin (MNXM729100; chebi:60531), C12H8N4O2*, charge -1, SMILES [*]N1C2=CC(C)=C(C)C=C2N=C2C(=O)[N-]C(=O)N=C21
- H2O (WATER; mnx:WATER), H2O, charge 0, SMILES [H]O[H]
- gibberellin A12 aldehyde (MNXM525869; chebi:57432), C20H27O3, charge -1, SMILES C=C1C[C@]23C[C@H]1CC[C@H]2[C@]1(C)CCC[C@@](C)(C(=O)[O-])[C@H]1[C@@H]3C=O
- a reduced flavin (MNXM728238; chebi:62787), C12H11N4O2*, charge 0, SMILES [*]N1C2=CC(C)=C(C)C=C2NC2=C1NC(=O)NC2=O
- O2 (MNXM735438; chebi:15379), O2, charge 0, SMILES O=O

The same reaction in each source database:
- MetaCyc RXN1F-161 (GA12-aldehyde monooxygenase): gibberellin A12-aldehyde + a reduced [NADPH-hemoprotein reductase] + dioxygen => gibberellin A12 + an oxidized [NADPH-hemoprotein reductase] + H2O + H+
